Text mining of the figure suggests these Homo sapiens genes: ATF4, TRIB3, ATF6

Caption: A schematic diagram Endoplasmic reticulum stress and insulin signaling pathway in insulin resistance.Abbreviations: Akt, protein kinase B; ATF-6, activating transcription factor 6; ATF-4, activating transcription factor 4; GSK-3β, glycogen synthase kinase 3 beta; PERK, protein kinase-like endoplasmic reticulum kinase; TRIB3, tribbles homolog 3.
Paper: Resveratrol reduces liver endoplasmic reticulum stress and improves insulin sensitivity in vivo and in vitro. Hang Zhao, et al. Drug Des Devel Ther. 2019;13:1473-1485. PMC6505469, F10
Pathway figure: Resveratrol reduces liver endoplasmic reticulum stress and improves insulin sensitivity in vivo and in vitro
